Enolase 1 (gene ENO1, UniProt Q9LEJ0, HMDBP13162); also called 2-phospho-D-glycerate hydro-lyase 1, 2-phosphoglycerate dehydratase 1

Organism: Hevea brasiliensis
EC: 4.2.1.11
Domains: Enolase_C (PF00113), Enolase_N (PF03952)

Pathways
glycolysis

Gene Ontology
Biological process: glycolysis
Cellular component: phosphopyruvate hydratase complex
Molecular function: phosphopyruvate hydratase activity; magnesium ion binding

References
PMID 11106410